taurine + L-arginine = taurocyamine + L-ornithine
Rhea reaction RHEA:75947

Left side:
- taurine [taurine zwitterion]: CHEBI:507393; formula C2H7NO3S, charge 0; SMILES [NH3+]CCS(=O)(=O)[O-]
- L-arginine [L-argininium(1+)]: CHEBI:32682; formula C6H15N4O2, charge 1; SMILES NC(=[NH2+])NCCC[C@H]([NH3+])C(=O)[O-]
Right side:
- taurocyamine [taurocyamine zwitterion]: CHEBI:58064; formula C3H9N3O3S, charge 0; SMILES NC(=[NH2+])NCCS(=O)(=O)[O-]
- L-ornithine [L-ornithinium(1+)]: CHEBI:46911; formula C5H13N2O2, charge 1; SMILES [NH3+]CCC[C@H]([NH3+])C(=O)[O-]
Reaction SMILES (left to right): [NH3+]CCS(=O)(=O)[O-].NC(=[NH2+])NCCC[C@H]([NH3+])C(=O)[O-]>>NC(=[NH2+])NCCS(=O)(=O)[O-].[NH3+]CCC[C@H]([NH3+])C(=O)[O-]
Status: approved, chemically balanced.
Cross-references: KEGG R01686

Enzymes curated in Swiss-Prot (7 proteins, 7 organisms):
- Homo sapiens (Human): GATM, Glycine amidinotransferase, mitochondrial (P50440; physiological direction left-to-right; experimental; PMID:36543883)
- Bos taurus (Bovine): GATM, Glycine amidinotransferase, mitochondrial (Q2HJ74; physiological direction left-to-right; by similarity)
- Macaca fascicularis (Crab-eating macaque) (Cynomolgus monkey): GATM, Glycine amidinotransferase, mitochondrial (Q4R806; physiological direction left-to-right; by similarity)
- Mus musculus (Mouse): Gatm, Glycine amidinotransferase, mitochondrial (Q9D964; physiological direction left-to-right; by similarity)
- Pongo abelii (Sumatran orangutan) (Pongo pygmaeus abelii): GATM, Glycine amidinotransferase, mitochondrial (Q5RFB9; physiological direction left-to-right; by similarity)
- Rattus norvegicus (Rat): Gatm, Glycine amidinotransferase, mitochondrial (P50442; physiological direction left-to-right; by similarity; PMID:6766137)
- Sus scrofa (Pig): GATM, Glycine amidinotransferase, mitochondrial (P50441; physiological direction left-to-right; by similarity)

Literature: PMID:36543883
